Organism: Homo sapiens
Source: DisGeNet, disease

Members (12):
AKT1, ALAD, BAP1, CST3, CSTB, CTSL, HES1, MLLT10, NF2, PGR, PTEN, SMO

Category: Xanthomatous Meningioma